Pathway: glycine biosynthesis
Organism: Shewanella baltica (strain OS185)

Class: Amino-acid biosynthesis

Sub-pathway: glycine from L-serine
Step 1 of 1: Serine hydroxymethyltransferase, gene glyA (Shew185_3161), UniProt A6WR52, EC 2.1.2.1
  (6R)-5,10-methylene-5,6,7,8-tetrahydrofolate + glycine + H2O = (6S)-5,6,7,8-tetrahydrofolate + L-serine [RHEA:15481]
  Cofactors: pyridoxal 5'-phosphate
  Location: Cytoplasm
  Evidence for the pathway: by sequence model
